Ptk2 (protein tyrosine kinase 2)
Rattus norvegicus, PhosphoSitePlus regulatory sites

Protein type: EC 2.7.10.2; KINASE; Kinase, protein; Protein kinase, TK; Protein kinase, tyrosine (non-receptor)
UniProt: O35346

Modified sites with a known effect (6):
- K152 sumoylation: NFFYQQVkSDYMLEI | domain FERM_M | function: phosphorylation | note: FAK autophosphorylation | PMID 14500712
- Y397 phosphorylation: SVSETDDyAEIIDEE | function: activity, induced; molecular association, regulation; intracellular localization; enzymatic activity, induced; phosphorylation | process: apoptosis, altered; apoptosis, inhibited; cytoskeletal reorganization; cell adhesion, altered; signaling pathway regulation; transcription, altered | protein binding: LYN (induced); NMDAR2A (induced); NMDAR2B (induced) | note: induces ERK signaling;  focal adhesion inhibition/dissociation; integrin Rac1-NADPH oxidase signaling | PMID 10794722; 10848597; 12732587; 12764094; 12805241; 14627993; 15923313; 16407217; 16690621; 21357465; 21660950; 26846226; 34194565
- Y576 phosphorylation: RYMEDSTyYKASKGK | domain PK_Tyr_Ser-Thr | function: intracellular localization | PMID 26846226
- S722 phosphorylation: PSRPGYPsPRSSEGF | function: molecular association, regulation; intracellular localization | PMID 12732587; 16373587
- S913 phosphorylation: RLQPQEIsPPPTANL | function: molecular association, regulation; intracellular localization | PMID 12732587; 16373587
- Y928 phosphorylation: DRSNDKVyENVTGLV | domain Focal_AT | function: molecular association, regulation; intracellular localization | process: cell motility, induced; cytoskeletal reorganization; signaling pathway regulation | protein binding: PXN (disrupted) | note: regulates Paxillin localization at FAs;  focal adhesion inhibition/dissociation; integrin Rac1-NADPH oxidase signaling | PMID 21660950; 25391654
